One subsystem of iRhto1108C (BioModels MODEL2408140001), a genome-scale metabolic model of an unnamed organism: 4 reactions and 6 genes.
The model assigns no subsystems; reactions are grouped by the KEGG pathway of their KEGG reaction, so a group may be only a fragment of its pathway.

1. tyrosine transaminase, EC 2.6.1.1
   3-(4-hydroxyphenyl)pyruvate + L-glutamate ⇌ 2-oxoglutarate + L-tyrosine  (cytoplasm)
   Genes: ARO8 [rt7471] or BNA3,ALT2 [rt7697]
   KEGG R00734

2. tyrosine transaminase, EC 2.6.1.1
   3-(4-hydroxyphenyl)pyruvate + L-glutamate → 2-oxoglutarate + L-tyrosine  (peroxisome)
   Genes: AAT2 [rt0568] or rt1784 or rt5562
   KEGG R00734

3. tyrosine carboxy-lyase, EC 4.1.1.25
   H+ + L-tyrosine ⇌ CO2 + tyramine  (peroxisome)
   Genes: rt5309
   KEGG R00736

4. 4-hydroxyphenylpyruvate carboxy-lyase, EC 4.1.1.80
   3-(4-hydroxyphenyl)pyruvate + H+ → 4-Hydroxyphenylacetaldehyde + CO2  (cytoplasm)
   KEGG R03341

Genes: ARO8, BNA3,ALT2, AAT2, rt1784, rt5562, rt5309

Subsystem: Isoquinoline alkaloid biosynthesis